GAETA_ALLOPOLYPLOID/PARENT-MIX6400_PERGENEVAR_DN
Arabidopsis thaliana, PlantGSEA

Down-regulated genes that were nonadditively expressed in allopolyploid line 1200 relative to the 1:1 parent mix--parentmix_6450_FDR_CommonVar (Dataset S7 PubmedID:19274085)

Background Studies in resynthesized Brassica napus allopolyploids indicate that homoeologous chromosome exchanges in advanced generations (S5:6) alter gene expression through the loss and doubling of homoeologous genes within the rearrangements. Rearrangements may also indirectly affect global gene expression if homoeologous copies of gene regulators within rearrangements have differential affects on the transcription of genes in networks. Methodology/Principal Findings We utilized Arabidopsis 70mer oligonucleotide microarrays for exploring gene expression in three resynthesized B. napus lineages at the S0:1 and S5:6 generations as well as their diploid progenitors B. rapa and B. oleracea. Differential gene expression between the progenitors and additive (midparent) expression in the allopolyploids were tested. The S5:6 lines differed in the number of genetic rearrangements, allowing us to test if the number of genes displaying nonadditive expression was related to the number of rearrangements. Estimates using per-gene and common variance ANOVA models indicated that 6¨C15% of 26,107 genes were differentially expressed between the progenitors. Individual allopolyploids showed nonadditive expression for 1.6¨C32% of all genes. Less than 0.3% of genes displayed nonadditive expression in all S0:1 lines and 0.1¨C0.2% were nonadditive among all S5:6 lines. Differentially expressed genes in the polyploids were over-represented by genes differential between the progenitors. The total number of differentially expressed genes was correlated with the number of genetic changes in S5:6 lines under the common variance model; however, there was no relationship using a per-gene variance model, and many genes showed nonadditive expression in S0:1 lines. Conclusions/Significance Few genes reproducibly demonstrated nonadditive expression among lineages, suggesting few changes resulted from a general response to polyploidization. Furthermore, our microarray analysis did not provide strong evidence that homoeologous rearrangements were a determinant of genome-wide nonadditive gene expression. In light of the inherent limitations of the Arabidopsis microarray to measure gene expression in polyploid Brassicas, further studies are warranted

Authors: Liming Lai and Xijin Ge
Collection: Literature

Genes (377):
AT3G25150, AT4G12500, TAF15b, HMT-1, AT3G28940, GATA9, PLC2, WRR4, SHB1, GDH2, SCRL25, CAC2, AT5G54560, ITN1, AT3G25470, EPS1, RSH3, AT3G60320, AT2G21030, ROP10, AT4G28430, AT1G01730, AT3G12730, AT3G49950, AT5G57200,
CSY3, ASF1B, AT5G60630, AT4G35270, AT1G61688, ABCB3, MAP65-5, AT3G62220, RLP40, AT2G36360, CRR4, AT5G23575, AtSec20, AT3G10750, GH3.1, AT3G26390, AT1G50630, AT4G32930, AT5G53600, AT5G52370, AT2G30430, AL6, AT1G78400, PGLP1, SUC2,
MIND, AT1G20360, AT1G14120, APT3, AT4G31310, AT4G32700, AT3G21380, KIN1, AT1G72490, AT1G52300, AT4G08730, AT5G05510, LSU3, ZIFL1, AT4G31690, AT3G09730, LBD41, AT3G45770, AT4G15610, RABA1d, PIP5K5, FAS1, AT2G19940, AT1G04900, PG2,
AT4G03630, FAR7, AT5G10060, EGY2, AT4G03170, AT4G26190, AT1G14220, AT1G61550, LETM2, AT1G68850, IMPA-1, AGL62, AT1G29090, AT3G19300, AT5G03330, AT5G61090, AT4G25870, G2484-1, AT1G15180, ORC5, RPT3, AT2G44370, AT4G27745, PME1, AT5G10020,
AT3G27680, AT2G34010, AT2G02750, BRCA2(IV), scpl3, AT1G71150, AT1G60400, PGIP2, ECHIA, AT3G55720, AT3G01810, AT4G29970, AT2G17960, sks18, TAAC, AT2G37530, PUX3, SSR16, RTL1, AT3G25590, AT5G16200, AT1G44050, AT5G63230, SESA1, AGL41,
AT1G23700, AT4G30670, AT5G12300, AT5G09460, AT5G40030, MIS12, AT3G48630, AT5G24750, AT1G76480, TAT7, PSBP-2, PDK, AT4G13650, AT4G02360, AT5G46140, CaS, AT4G29310, AT2G38580, AT1G51030, AT1G23690, APP1, SS1, PKR2, KU80, UBP21,
FTSZ2-1, AT1G12064, AT1G71210, AT1G62770, AT2G20050, NIP1, CYP78A5, QUL2, TOM1, AT3G15220, ROPGEF12, AT4G36648, LHCB3, CYP708A1, RPN13, UBP13, NCRK, AT3G06670, AT2G38840, AT1G24330, CAM4, AT5G36260, AT5G56460, AT4G03370, BRIZ1,
OTP85, AT4G07820, ABCG28, PAL4, LUG, ALPHA-VPE, RLP41, AT1G52990, AT4G14103, CDKD1;1, MYB4, AT4G27700, AT4G15430, IAA1, RPT1A, AT3G24850, FNR1, PMI1, AT1G34510, AT3G24740, OPT1, PUB18, ICL, AT1G13160, AT4G16040,
MCCA, AT5G50890, iqd9, AT4G39420, EIF3K, ATSLY1, AT5G34581, AT4G34600, AT5G12940, AT2G18850, UBP27, GPAT6, AT3G29635, AT3G05250, AT2G42730, AT1G13340, MPL1, CYP78A9, AT3G20380, HEMG2, UMAMIT22, AT3G61690, PRHA, AT5G47660, EMB3126,
XI-I, AT3G51100, AT1G25230, AT2G18400, WRKY13, AT5G44060, AT3G23740, UMAMIT17, AT4G20460, AT3G61390, BIM2, MHK, AT1G56540, AT2G02060, AT3G45440, TBL34, POD1, WAK3, AT5G47980, LOI1, AT4G19470, AT5G41890, AT3G27870, U1A, AT3G22490,
VIP2, AT3G59160, AT5G61750, APG10, ATAF1, RUP2, HIPP27, AT2G42480, HB21, AT3G03510, AT2G43445, HA6, AT3G62430, GAS41, AT4G14500, AT4G33800, CUL1, AT3G04760, AT4G19270, RPL24, ASE3, CXE5, AT5G50740, AT3G22160, RIP4,
ML5, PLP9, AT1G37020, AT3G15590, AT5G10590, AT5G01420, CYCD5;1, PLP4, AT1G42440, MLP168, AT2G19910, AT5G24880, AT1G28190, AT2G24130, AT5G03830, SUMO1, AT5G22160, AT3G49200, RIC2, AT2G05270, SKIP16, ARP5, PMEPCRA, AT5G46630, ECA3,
AT2G25980, RABB1a, AT5G59020, BPC3, CYP72A11, HVA22D, UPL6, ZF1, PDLP8, BRCC36A, AT1G60410, IRT1, TBL39, JMT, SYP111, FAR1, AT3G03440, ATX1, GRF8, AT5G52530, AT1G22460, SK15, AT1G15330, B ALPHA, AT3G17740,
GSTU27, ENODL7, CYP86B1, AT1G72550, AT5G57250, OEP16-3, AT1G35420, AT3G33530, AT1G66180, AT2G28060, NFU5, AT4G19220, AT3G20980, AT3G14880, AT5G06020, AT1G75290, AT5G15080, AT1G20120, AT3G55910, AT1G01310, AT3G19230, NAP7, AT2G01740, AT3G29130, AP3,
AT1G51810, AT1G10090, AT3G22180, AT4G13190, ADF11, ABCC12, ORA47, AT4G37180, AT2G36970, AT4G17080, AT5G65380, TBL2, PDIL1-1, AT4G17020, AT5G25270, AT5G15790, AT4G13500, WRKY40, AT5G66060, FAC1, AT5G38500, BGAL3, AT3G28270, AT3G11620, PRAF1,
AT3G06150, emb1381
